Organism: Homo sapiens

Ligands in cell-cell communication lists:
Vitamin A: listed by MEBOCOST; metabolite transporter

Receptor: RBP1
Protein name: Retinol-binding protein 1